Pathway and network analysis of the proteins identified in the AR/SRF interactome
Identification of druggable targets from the interactome of the Androgen Receptor and Serum Response Factor pathways in prostate cancer. Haleema Azam, et al. PLoS One. 2024;19(12). PMC11642960, F4

STRING analysis of the common interactors between SRF and AR revealed other proteins involved in the AR/SRF interactome. A. Common interactors and their known interactions with AR and SRF. Common interactor nodes are shown in white. AR and SRF nodes are shown in red and green respectively. Yellow nodes represent other proteins following network expansion. B) Following network expansion, a list of highly significant KEGG pathways were highlighted. Blue nodes represent proteins involved in the PI3k-Akt pathways, red nodes proteins involved in prostate cancer signalling, and green nodes MAPK signalling pathway. The highlighted pathways all have a false discovery ratio below 0.05. The thickness of the lines between proteins indicates the strength of data support

Candidate Homo sapiens genes, from OCR of the figure and alias matching: PELP1, SRF, FOXA1, CTNNB1, AR, EIF2AK3, HSPA5, HSP90AA1, HSP90B1, GAPDH, TPI1, FKBP4, CDC37, AHR, ERBB2, CDK4, NR3C1, KRAS, TERT, MAK
